docosanoyl-CoA + 2-hexadecanoyl-sn-glycero-3-phosphocholine = 1-docosanoyl-2-hexadecanoyl-sn-glycero-3-phosphocholine + CoA
Rhea reaction RHEA:87855

Left side:
- docosanoyl-CoA [docosanoyl-CoA(4−)]: CHEBI:65059; formula C43H74N7O17P3S, charge -4; SMILES CCCCCCCCCCCCCCCCCCCCCC(=O)SCCNC(=O)CCNC(=O)[C@H](O)C(C)(C)COP(=O)([O-])OP(=O)([O-])OC[C@H]1O[C@@H](n2cnc3c(N)ncnc32)[C@H](O)[C@@H]1OP(=O)([O-])[O-]
- 2-hexadecanoyl-sn-glycero-3-phosphocholine [2-palmitoyl-sn-glycero-3-phosphocholine]: CHEBI:76078; formula C24H50NO7P, charge 0; SMILES CCCCCCCCCCCCCCCC(=O)O[C@H](CO)COP(=O)([O-])OCC[N+](C)(C)C
Right side:
- 1-docosanoyl-2-hexadecanoyl-sn-glycero-3-phosphocholine: CHEBI:86164; formula C46H92NO8P, charge 0
- CoA [coenzyme A(4−)]: CHEBI:57287; formula C21H32N7O16P3S, charge -4; SMILES CC(C)(COP(=O)([O-])OP(=O)([O-])OC[C@H]1O[C@@H](n2cnc3c(N)ncnc32)[C@H](O)[C@@H]1OP(=O)([O-])[O-])[C@@H](O)C(=O)NCCC(=O)NCCS
Status: approved, chemically balanced.
Specific form of: a 2-acyl-sn-glycero-3-phosphocholine + an acyl-CoA = a 1,2-diacyl-sn-glycero-3-phosphocholine + CoA (RHEA:10332)

Literature: PMID:41478358
